Signed pathway graph from Reactome. Organism: Homo sapiens.

H2O activates or gives rise to (+) Propionyl-CoA; H2O2; Acetyl-CoA; H+; NADH; CoA; Acetate
DPN activates or gives rise to (+) Propionyl-CoA; H2O2; Acetyl-CoA; NADH; H+
O2 activates or gives rise to (+) Propionyl-CoA; Acetyl-CoA; H+; NADH; H2O2
Carnitine activates or gives rise to (+) O-Acetylcarnitine; CoA; O-Propionylcarnitine
UniProt:P43155 CRAT activates or gives rise to (+) O-Acetylcarnitine; O-Propionylcarnitine
ACOT8 activates or gives rise to (+) Acetate
UniProt:P22307-1 SCP2 activates or gives rise to (+) Propionyl-CoA
Acetyl-CoA activates or gives rise to (+) O-Acetylcarnitine; CoA; Acetate
CoA activates or gives rise to (+) H2O2; Acetyl-CoA; H+; NADH; Propionyl-CoA
Propionyl-CoA activates or gives rise to (+) CoA; O-Propionylcarnitine

Genes (3): ACOT8, CRAT, SCP2

Pathway: Beta-oxidation of pristanoyl-CoA